EC 1.14.14.147: 22alpha-hydroxysteroid 23-monooxygenase

Reaction catalysed:
- 3-epi-6-deoxocathasterone + reduced [NADPH--hemoprotein reductase] + O2 = 6-deoxotyphasterol + oxidized [NADPH--hemoprotein reductase] + H2O + H(+)
- (22S,24R)-22-hydroxy-5alpha-ergostan-3-one + reduced [NADPH--hemoprotein reductase] + O2 = 3-dehydro-6-deoxoteasterone + oxidized [NADPH--hemoprotein reductase] + H2O + H(+)
Other names: 3-epi-6-deoxocathasterone 23-monooxygenase; CYP90C1; CYP90D1
Comments:
- A cytochrome P450 (heme-thiolate) protein involved in brassinosteroid biosynthesis in plants.
- The enzyme has a relaxed substrate specificity, and C-23 hydroxylation can occur at different stages in the pathway.
- In Arabidopsis thaliana two isozymes, encoded by the CYP90C1 and CYP90D1 genes, have redundant activities.
- Formerly EC 1.14.13.112.
Class: Oxidoreductases (EC 1.-.-.-) > Acting on paired donors, with incorporation or reduction of molecular oxygen. The oxygen incorporated need not be derived from O2 (EC 1.14.-.-) > With reduced flavin or flavoprotein as one donor, and incorporation of one atom of oxygen (EC 1.14.14.-)
Rhea reactions: 3-epi-6-deoxocathasterone + reduced [NADPH--hemoprotein reductase] + O2 = 6-deoxotyphasterol + oxidized [NADPH--hemoprotein reductase] + H2O + H(+) (RHEA:27321); (22S,24R)-22-hydroxy-5alpha-ergostan-3-one + reduced [NADPH--hemoprotein reductase] + O2 = 3-dehydro-6-deoxoteasterone + oxidized [NADPH--hemoprotein reductase] + H2O + H(+) (RHEA:27325)
Cofactors recorded on its proteins: heme (3)
Pathways recorded on its proteins:
- Plant hormone biosynthesis; brassinosteroid biosynthesis (3)

Swiss-Prot proteins (3 in 2 organisms):
- Arabidopsis thaliana (Mouse-ear cress): CYP90C1 (Q9M066), CYP90D1 (Q94IA6)
- Brachypodium distachyon (Purple false brome) (Trachynia distachya): CYP90D2 (I1HL09)
